Oxoicosatetraenoate
KEGG compound C20833

Reactions
  Hydroperoxyicosatetraenoate <=> Oxoicosatetraenoate + H2O (R10761, EC 4.2.1.152)

Comment
  Generic compound in reaction hierarchy

Cross-references
  PubChem: 254741299
